MNXR97146: M-diaminopimelic acid ABC transport

Reaction: H(+) [side 1] + ADP [side 1] + meso-2,6-diaminopimelate [side 1] + phosphate [side 1] = ATP [side 1] + meso-2,6-diaminopimelate [side 2] + H2O [side 1]
Mass and charge balanced. Transport between compartments.
Compounds:
- H(+) (MNXM1; mnx:PROTON), H, charge 1, SMILES [H+]
- ADP (MNXM40333; chebi:456216), C10H12N5O10P2, charge -3, SMILES NC1=NC=NC2=C1N=CN2[C@@H]1O[C@H](COP(=O)([O-])OP(=O)([O-])[O-])[C@@H](O)[C@H]1O
- meso-2,6-diaminopimelate (MNXM529; chebi:57791), C7H14N2O4, charge 0, SMILES [NH3+][C@H](CCC[C@H]([NH3+])C(=O)[O-])C(=O)[O-]
- phosphate (MNXM9; chebi:43474), HO4P, charge -2, SMILES [H]OP(=O)([O-])[O-]
- ATP (MNXM3; chebi:30616), C10H12N5O13P3, charge -4, SMILES NC1=NC=NC2=C1N=CN2[C@@H]1O[C@H](COP(=O)([O-])OP(=O)([O-])OP(=O)([O-])[O-])[C@@H](O)[C@H]1O
- H2O (WATER; mnx:WATER), H2O, charge 0, SMILES [H]O[H]
EC numbers: 7.4.2; 7.4.2.-

The same reaction in each source database:
- BiGG DAPabc (M-diaminopimelic acid ABC transport): Meso-2,6-Diaminoheptanedioate [cytosol] + ADP C10H12N5O10P2 [cytosol] + H+ [cytosol] + Phosphate [cytosol] = ATP C10H12N5O13P3 [cytosol] + H2O H2O [cytosol] + Meso-2,6-Diaminoheptanedioate [extracellular]
- BiGG DAPabcpp (M-diaminopimelic acid ABC transport (periplasm)): Meso-2,6-Diaminoheptanedioate [cytosol] + ADP C10H12N5O10P2 [cytosol] + H+ [cytosol] + Phosphate [cytosol] = ATP C10H12N5O13P3 [cytosol] + H2O H2O [cytosol] + Meso-2,6-Diaminoheptanedioate [periplasm]
- MetaCyc TRANS-RXN-291: ATP [inside] + meso-diaminopimelate [outside] + H2O [inside] => ADP [inside] + meso-diaminopimelate [inside] + phosphate [inside] + H+ [inside]
- ModelSEED rxn08304 (M-diaminopimelic acid ABC transport (periplasm); DAPabcpp; M-diaminopimelic acid ABC transport): H2O [inside] + ATP [inside] + meso-2,6-Diaminopimelate [outside] = ADP [inside] + Phosphate [inside] + H+ [inside] + meso-2,6-Diaminopimelate [inside]
- ModelSEED rxn10145 (M-diaminopimelic acid ABC transport; DAPabc): H2O [inside] + ATP [inside] + meso-2,6-Diaminopimelate [outside] = ADP [inside] + Phosphate [inside] + H+ [inside] + meso-2,6-Diaminopimelate [inside]
- VMH DAPabc: Water [cytosol] + ATP [cytosol] + meso-2,6-Diaminoheptanedioate [extracellular] => h [cytosol] + ADP [cytosol] + hydrogenphosphate [cytosol] + meso-2,6-Diaminoheptanedioate [cytosol]
- VMH DAPabcpp: Water [cytosol] + ATP [cytosol] + meso-2,6-Diaminoheptanedioate [periplasm] => h [cytosol] + ADP [cytosol] + hydrogenphosphate [cytosol] + meso-2,6-Diaminoheptanedioate [cytosol]
